hypothetical protein (PA3205)

Organism: Pseudomonas aeruginosa PAO1
Location: Unknown

Gene Ontology:
Component: periplasmic space